CMP-3-deoxy-D-manno-octulosonate biosynthesis in Burkholderia pseudomallei (strain 1106a)

Class: Nucleotide-sugar biosynthesis

Sub-pathway: CMP-3-deoxy-D-manno-octulosonate from 3-deoxy-D-manno-octulosonate and CTP
Step 1 of 1: 3-deoxy-manno-octulosonate cytidylyltransferase, gene kdsB (BURPS1106A_0928), UniProt A3NS88, EC 2.7.7.38
  3-deoxy-alpha-D-manno-oct-2-ulosonate + CTP = CMP-3-deoxy-beta-D-manno-octulosonate + diphosphate [RHEA:23448]
  Location: Cytoplasm
  Function: Activates KDO (a required 8-carbon sugar) for incorporation into bacterial lipopolysaccharide in Gram-negative bacteria.
  Evidence for the pathway: by sequence model
